Isohumulone A
Organism: Homo sapiens

Receptors in cell-cell communication lists:
- TAS2R1 (Taste receptor type 2 member 1): listed by MetaLinksDB; metabolite binding; score 900
- TAS2R10 (Taste receptor type 2 member 10): listed by MetaLinksDB; metabolite binding; score 900
- TAS2R13 (Taste receptor type 2 member 13): listed by MetaLinksDB; metabolite binding; score 900
- TAS2R14 (Taste receptor type 2 member 14): listed by MetaLinksDB; metabolite binding; score 900
- TAS2R16 (Taste receptor type 2 member 16): listed by MetaLinksDB; metabolite binding; score 900
- TAS2R19 (Taste receptor type 2 member 19): listed by MetaLinksDB; metabolite binding; score 900
- TAS2R20 (Taste receptor type 2 member 20): listed by MetaLinksDB; metabolite binding; score 900
- TAS2R3 (Taste receptor type 2 member 3): listed by MetaLinksDB; metabolite binding; score 900
- TAS2R30 (Taste receptor type 2 member 30): listed by MetaLinksDB; metabolite binding; score 900
- TAS2R31 (Taste receptor type 2 member 31): listed by MetaLinksDB; metabolite binding; score 900
- TAS2R38 (Taste receptor type 2 member 38): listed by MetaLinksDB; metabolite binding; score 900
- TAS2R39 (Taste receptor type 2 member 39): listed by MetaLinksDB; metabolite binding; score 900
- TAS2R4 (Taste receptor type 2 member 4): listed by MetaLinksDB; metabolite binding; score 900
- TAS2R40 (Taste receptor type 2 member 40): listed by MetaLinksDB; metabolite binding; score 900
- TAS2R41 (Taste receptor type 2 member 41): listed by MetaLinksDB; metabolite binding; score 900
- TAS2R42 (Taste receptor type 2 member 42): listed by MetaLinksDB; metabolite binding; score 900
- TAS2R43 (Taste receptor type 2 member 43): listed by MetaLinksDB; metabolite binding; score 900
- TAS2R46 (Taste receptor type 2 member 46): listed by MetaLinksDB; metabolite binding; score 900
- TAS2R5 (Taste receptor type 2 member 5): listed by MetaLinksDB; metabolite binding; score 900
- TAS2R50 (Taste receptor type 2 member 50): listed by MetaLinksDB; metabolite binding; score 900
- TAS2R60 (Taste receptor type 2 member 60): listed by MetaLinksDB; metabolite binding; score 900
- TAS2R7 (Taste receptor type 2 member 7): listed by MetaLinksDB; metabolite binding; score 900
- TAS2R8 (Taste receptor type 2 member 8): listed by MetaLinksDB; metabolite binding; score 900
- TAS2R9 (Taste receptor type 2 member 9): listed by MetaLinksDB; metabolite binding; score 900